One subsystem of Human-GEM, a genome-scale metabolic model of Homo sapiens: 16 reactions and 9 genes.

1. lanosterol delta24-reductase, EC 1.3.1.72
   H+ + lanosterol + NADPH -> 24,25-dihydrolanosterol + NADP+  (cytosol)
   Genes: DHCR24
   Rhea 33920; KEGG R03689; MetaNetX MNXR108343

2. cytochrome P450 (24,25-dihydrolanosterol), EC 1.14.14.154
   24,25-dihydrolanosterol + H+ + NADPH + O2 -> 4,4-dimethyl-14alpha-hydroxymethyl-5alpha-cholesta-8-en-3beta-ol + H2O + NADP+  (cytosol)
   Genes: CYP51A1

3. cytochrome P450 (4,4-dimethyl-14alpha-hydroxymethyl-5alpha-cholesta-8-en-3beta-ol), EC 1.14.14.154
   4,4-dimethyl-14alpha-hydroxymethyl-5alpha-cholesta-8-en-3beta-ol + H+ + NADPH + O2 -> 4,4-dimethyl-14alpha-formyl-5alpha-cholesta-8-en-3beta-ol + 2 H2O + NADP+  (cytosol)
   Genes: CYP51A1

4. cytochrome P450 (4,4-dimethyl-14alpha-formyl-5alpha-cholesta-8-en-3beta-ol), EC 1.14.14.154
   4,4-dimethyl-14alpha-formyl-5alpha-cholesta-8-en-3beta-ol + NADPH + O2 -> formate + H2O + NADP+ + 4,4-dimethyl-5alpha-cholesta-8,14-dien-3beta-ol  (cytosol)
   Genes: CYP51A1

5. Delta(14)-sterol reductase (4,4-dimethyl-5alpha-cholesta-8,14-dien-3-beta-ol), EC 1.3.1.70
   H+ + NADPH + 4,4-dimethyl-5alpha-cholesta-8,14-dien-3beta-ol -> 4,4-dimethyl-5alpha-cholesta-8-en-3-beta-ol + NADP+  (cytosol)
   Genes: LBR or TM7SF2
   Evidence: PMID 11111101
   MetaNetX MNXR103804

6. 4alpha-methylsterol monooxygenase (4,4-dimethyl-5alpha-cholesta-8-en-3-beta-ol), EC 1.14.18.9
   4,4-dimethyl-5alpha-cholesta-8-en-3-beta-ol + H+ + NADPH + O2 -> 4alpha-hydroxymethyl-4beta-methyl-5alpha-cholesta-8-en-3beta-ol + H2O + NADP+  (cytosol)
   Genes: MSMO1 or FAXDC2

7. 4alpha-methylsterol monooxygenase (4alpha-hydroxymethyl-4beta-methyl-5alpha-cholesta-8-en-3beta-ol), EC 1.14.18.9
   4alpha-hydroxymethyl-4beta-methyl-5alpha-cholesta-8-en-3beta-ol + H+ + NADPH + O2 -> 4alpha-formyl-4beta-methyl-5alpha-cholesta-8-en-3beta-ol + 2 H2O + NADP+  (cytosol)
   Genes: MSMO1 or FAXDC2
   MetaNetX MNXR179584

8. 4alpha-methylsterol monooxygenase (4alpha-formyl-4beta-methyl-5alpha-cholesta-8-en-3beta-ol), EC 1.14.18.9
   4alpha-formyl-4beta-methyl-5alpha-cholesta-8-en-3beta-ol + H+ + NADPH + O2 -> 4alpha-carboxy-4beta-methyl-5alpha-cholesta-8-en-3beta-ol + H2O + NADP+  (cytosol)
   Genes: MSMO1 or FAXDC2
   MetaNetX MNXR179586

9. NAD(P) dependent steroid dehydrogenase-like (4alpha-carboxy-4beta-methyl-5alpha-cholesta-8-en-3beta-ol), EC 1.1.1.170
   4alpha-carboxy-4beta-methyl-5alpha-cholesta-8-en-3beta-ol + NADP+ -> 4alpha-methyl-5alpha-cholesta-8-en-3-one + CO2 + H+ + NADPH  (cytosol)
   Genes: NSDHL
   Rhea 46828; MetaNetX MNXR168948

10. hydroxysteroid 17-beta dehydrogenase (4alpha-methyl-5alpha-cholesta-8-en-3-one), EC 1.1.1.270
   4alpha-methyl-5alpha-cholesta-8-en-3-one + H+ + NADPH -> 4alpha-methyl-cholesta-8-enol + NADP+  (cytosol)
   Genes: HSD17B7

11. 4alpha-methylsterol monooxygenase (4alpha-methyl-cholesta-8-enol), EC 1.14.18.9
   4alpha-methyl-cholesta-8-enol + H+ + NADPH + O2 -> 4alpha-hydroxymethyl-5alpha-cholesta-8-en-3beta-ol + H2O + NADP+  (cytosol)
   Genes: MSMO1 or FAXDC2

12. 4alpha-methylsterol monooxygenase (4alpha-hydroxymethyl-5alpha-cholesta-8-en-3beta-ol), EC 1.14.18.9
   4alpha-hydroxymethyl-5alpha-cholesta-8-en-3beta-ol + H+ + NADPH + O2 -> 4alpha-formyl-5alpha-cholesta-8-en-3beta-ol + 2 H2O + NADP+  (cytosol)
   Genes: MSMO1 or FAXDC2
   MetaNetX MNXR190410

13. 4alpha-methylsterol monooxygenase (4alpha-formyl-5alpha-cholesta-8-en-3beta-ol), EC 1.14.18.9
   4alpha-formyl-5alpha-cholesta-8-en-3beta-ol + H+ + NADPH + O2 -> 4alpha-carboxy-5alpha-cholesta-8-en-3beta-ol + H2O + NADP+  (cytosol)
   Genes: MSMO1 or FAXDC2
   MetaNetX MNXR179592

14. NAD(P) dependent steroid dehydrogenase-like (4alpha-carboxy-5alpha-cholesta-8-en-3beta-ol), EC 1.1.1.170
   4alpha-carboxy-5alpha-cholesta-8-en-3beta-ol + NADP+ -> 5alpha-cholesta-8-en-3-one + CO2 + H+ + NADPH  (cytosol)
   Genes: NSDHL
   Rhea 46848; MetaNetX MNXR168952

15. hydroxysteroid 17-beta dehydrogenase (5alpha-cholesta-8-en-3-one), EC 1.1.1.270
   5alpha-cholesta-8-en-3-one + H+ + NADPH -> cholestenol + NADP+  (cytosol)
   Genes: HSD17B7
   Rhea 46852; MetaNetX MNXR123704

16. 5alpha-Cholest-7-en-3beta-ol delta7-delta8-isomerase, EC 5.3.3.5
   cholestenol -> lathosterol  (cytosol)
   Genes: EBP
   Evidence: PMID 11111101, 12133002, 4475632, 5810070
   Rhea 15281; KEGG R03353; MetaNetX MNXR96687

Genes: DHCR24, CYP51A1, LBR, TM7SF2, MSMO1, FAXDC2, NSDHL, HSD17B7, EBP

Subsystem: Cholesterol biosynthesis 3 (Kandustch-Russell pathway)